MNXR206155: reaction in the MetaNetX namespace

Reaction: PMF (MNXM01) [side 1] + Norverapamil Glucuronide (MNXM1560689) [side 1] = PMF (MNXM01) [side 2] + Norverapamil Glucuronide (MNXM1560689) [side 2]
Mass and charge balanced. Transport between compartments.

The same reaction in each source database:
- VMH NVERP_GLCt2: h [extracellular] + Norverapamil Glucuronide [extracellular] => h [cytosol] + Norverapamil Glucuronide [cytosol]
- VMH NVERP_GLCt2pp: h [periplasm] + Norverapamil Glucuronide [periplasm] => h [cytosol] + Norverapamil Glucuronide [cytosol]
